Organism: Homo sapiens
Source: UniProt tissue, tissue

Members (4):
1. GNAT1, GUCA1B, IMPG1, ZNF408

Category: Rod photoreceptor cells